di-n-pentyl phthalate
Chrysemys picta, Comparative Toxicogenomics Database, MeSH C034171

Interactions in context:
- di-n-pentyl phthalate binds to and results in increased activity of AR protein (PMID 33049310)
- di-n-pentyl phthalate binds to and results in increased activity of ESR1 protein (PMID 33049310)
